C-type lectin domain family 14, member A (gene CLEC14A, UniProt Q148M5, BMDBP02068)

Organism: Bos taurus
Type: enzyme
General function: Involved in sugar binding

Associated metabolites:
Sucrose